# Aldose reductase inhibitor
KEGG drug group DG01882

## Class
* Antidiabetic agent

## Members
* D02323  Tolrestat (USAN/INN)
* D12384  Govorestat (USAN/INN)
* D01688  Epalrestat (JP19/INN)  <JP>
* D01715  Risarestat (INN)
* D01842  Fidarestat (JAN/INN)
* D02328  Zopolrestat (USAN/INN)
* D02835  Alrestatin sodium (USAN)
* D03803  Lidorestat (USAN)
* D03805  Minalrestat (USAN/INN)
* D03806  Ponalrestat (USAN/INN)
* D03807  Zenarestat (USAN/INN)
* D05893  Sorbinil (USAN/INN)
* D06403  Ranirestat (JAN/INN)
* D12390  Caficrestat (USAN/INN)
